MOCOS
Organism: Homo sapiens
Identifier: Q96EN8
Protein name: Molybdenum cofactor sulfurase

Regulation collected from pathway and interaction resources:
1. Binding partners, no direction known: ARL8A [HINT, HuRI, IntAct; PMID 33961781, 32296183]; PARVA [HINT, IntAct; PMID 33961781, 21516116, 25416956]

Intercellular roles and location: intracellular